OXCT2P1 (Homo sapiens): relations recorded in Comparative Toxicogenomics Database
Pathway Commons computed the links between genes from records about chemicals. Many just mean that two genes share a chemical or a treatment in the cited papers.

OXCT2P1 is affected by 2-palmitoylglycerol [PMID 37199045]; CGP 52608 [PMID 28238834]; S-(1,2-dichlorovinyl)-L-cysteine [PMID 35811015]; aristolochic acid A [PMID 33212167].
OXCT2P1 is in a complex with RORA.